Drug: Fodipir (USAN/INN)
KEGG drug D04241

[Properties]
  Formula: C22H32N4O14P2
  Exact mass: 638.1390
  Mol weight: 638.45

[Efficacy]
  Pharmaceutic aid (excipient)

[Cross-references]
  CAS: 118248-91-2
  PubChem: 47206187
  LigandBox: D04241
